Ligation: reactions of human microbiome metabolites (part 2 of 2)

Source: MiMeDB, the Microbial Metabolites Database

Reactions (main precursor => main product):
L-Methionine => diphosphate; enzyme: Methionine--tRNA ligase; found in 483 microbes, among them Methanosaeta thermophila, Pyrobaculum islandicum, Thermofilum pendens, Hyperthermus butylicus, labreanum, marisnigri, Pyrobaculum calidifontis, Methanococcus maripaludis, Pyrobaculum arsenaticum, Metallosphaera sedula, Methanobrevibacter smithii, Methanococcus vannielii, Methanococcus aeolicus, Methanoregula boonei, Ignicoccus hospitalis, Caldivirga maquilingensis, Candidatus Korarchaeum cryptofilum, Thermoproteus neutrophilus, Thermococcus onnurineus, Methanosphaerula palustris, Sulfolobus islandicus, Methanothermobacter thermautotrophicus, Archaeoglobus fulgidus, Pyrococcus horikoshii, Methanocella arvoryzae, Methanococcoides burtonii, Haloquadratum walsbyi, Methanospirillum hungatei, Methanosphaera stadtmanae, Natronomonas pharaonis, Methanosarcina barkeri, Sulfolobus acidocaldarius, Methanocaldococcus jannaschii, Thermococcus kodakarensis, Haloarcula marismortui, Picrophilus torridus, Nanoarchaeum equitans, Methanosarcina mazei, Methanosarcina acetivorans, Methanopyrus kandleri, Pyrococcus furiosus, Pyrobaculum aerophilum, Sulfolobus tokodaii, Thermoplasma volcanium, Thermoplasma acidophilum, Halobacterium salinarum, Sulfolobus solfataricus, Pyrococcus abyssi, Aeropyrum pernix, Burkholderia cenocepacia, Aeromonas hydrophila, Shewanella sp. ANA-3, Magnetococcus marinus, Gramella forsetii, Francisella tularensis, Bacillus thuringiensis, Bifidobacterium adolescentis, Escherichia coli, Candidatus Ruthia magnifica, Paracoccus denitrificans, Chlorobium phaeobacteroides, Yersinia enterocolitica, Azoarcus sp. BH72, Neisseria meningitidis, Borrelia turicatae, Shewanella sp. W3-18-1, Shewanella amazonensis, Nocardioides sp. JS614, Psychromonas ingrahamii, Acidovorax citrulli, Marinobacter nauticus, Burkholderia mallei, Polaromonas naphthalenivorans, Acidovorax sp. JS42, Verminephrobacter eiseniae, Halorhodospira halophila, Methylibium petroleiphilum, Shewanella baltica, Actinobacillus pleuropneumoniae, Burkholderia pseudomallei, Rhodobacter sphaeroides, Shewanella loihica, Saccharopolyspora erythraea, Herminiimonas arsenicoxydans, Burkholderia vietnamiensis, Corynebacterium glutamicum, Chlorobium phaeovibrioides, Yersinia pestis, Stutzerimonas stutzeri, Enterobacter sp. 638, Salinispora tropica, mendocina, Shewanella putrefaciens, Candidatus Vesicomyosocius okutanii, Dichelobacter nodosus, Vibrio cholerae, Flavobacterium johnsoniae, Dehalococcoides sp. BAV1, Legionella pneumophila, Haemophilus influenzae, Roseiflexus sp. RS-1, Pseudomonas putida, Psychrobacter sp. PRwf-1, Flavobacterium psychrophilum, Bacteroides vulgatus, Parabacteroides distasonis, Janthinobacterium sp. Marseille, Klebsiella pneumoniae, Pseudomonas aeruginosa, Actinobacillus succinogenes, Kineococcus radiotolerans, pseudotuberculosis, Cronobacter sakazakii, Vibrio campbellii, Roseiflexus castenholzii, Citrobacter koseri, Shewanella sediminis, Serratia proteamaculans, Shewanella pealeana, Dinoroseobacter shibae, Salinispora arenicola, Alkaliphilus oremlandii, Acaryochloris marina, Burkholderia multivorans, Sorangium cellulosum, burnetii, Salmonella enterica, Bacillus weihenstephanensis, Chloroflexus aurantiacus, Chlamydia trachomatis, Xanthomonas campestris, Leptospira biflexa, Caulobacter sp. K31, Shewanella halifaxensis, Xylella fastidiosa, Haemophilus somnus, Shewanella woodyi, Corynebacterium urealyticum, Leptothrix cholodnii, Burkholderia ambifaria, Stenotrophomonas maltophilia, Streptococcus pneumoniae, Porphyromonas gingivalis, Borrelia hermsii, Xanthomonas oryzae; source RHEA
L-Methionine => diphosphate; enzyme: Methionine--tRNA ligase; found in 2 microbes, among them Mycobacterium tuberculosis, Saccharomyces cerevisiae; source RHEA
L-Proline => diphosphate; enzyme: Proline--tRNA ligase; found in 828 microbes, among them Methanosaeta thermophila, Cenarchaeum symbiosum, Pyrobaculum islandicum, Thermofilum pendens, labreanum, marisnigri, Pyrobaculum calidifontis, Methanococcus maripaludis, Pyrobaculum arsenaticum, Metallosphaera sedula, Methanobrevibacter smithii, Methanococcus vannielii, Methanococcus aeolicus, Methanoregula boonei, Ignicoccus hospitalis, Caldivirga maquilingensis, Halobacterium salinarum, Thermoproteus neutrophilus, Halorubrum lacusprofundi, Sulfolobus islandicus, Methanothermobacter thermautotrophicus, Archaeoglobus fulgidus, Pyrococcus horikoshii, Methanocella arvoryzae, Methanococcoides burtonii, Haloquadratum walsbyi, Methanospirillum hungatei, Methanosphaera stadtmanae, Natronomonas pharaonis, Methanosarcina barkeri, Sulfolobus acidocaldarius, Methanocaldococcus jannaschii, Thermococcus kodakarensis, Haloarcula marismortui, Picrophilus torridus, Nanoarchaeum equitans, Methanosarcina mazei, Methanosarcina acetivorans, Methanopyrus kandleri, Pyrococcus furiosus, Pyrobaculum aerophilum, Sulfolobus tokodaii, Thermoplasma volcanium, Thermoplasma acidophilum, Sulfolobus solfataricus, Pyrococcus abyssi, Aeropyrum pernix, Listeria welshimeri, Arthrobacter sp. FB24, Burkholderia cenocepacia, Aeromonas hydrophila, Shewanella sp. ANA-3, Magnetococcus marinus, Syntrophobacter fumaroxidans, Acidothermus cellulolyticus, Gramella forsetii, Mycobacterium ulcerans, Clostridium novyi, Francisella tularensis, Mycobacterium avium, Mycobacterium smegmatis, Bacillus thuringiensis, Campylobacter fetus, Bifidobacterium adolescentis, Escherichia coli, Pelobacter carbinolicus, Candidatus Ruthia magnifica, Paracoccus denitrificans, Chlorobium phaeobacteroides, Yersinia enterocolitica, Azoarcus sp. BH72, Mycobacterium bovis, Neisseria meningitidis, Arthrobacter aurescens, Shewanella sp. W3-18-1, Shewanella amazonensis, Nocardioides sp. JS614, Psychromonas ingrahamii, Mycobacterium vanbaalenii, Acidovorax citrulli, Marinobacter nauticus, Mycobacterium sp. KMS, bacilliformis, Burkholderia mallei, Desulfovibrio vulgaris, Polaromonas naphthalenivorans, Campylobacter jejuni, Acidovorax sp. JS42, Verminephrobacter eiseniae, Halorhodospira halophila, Prochlorococcus marinus, Streptococcus pyogenes, Lactococcus lactis, Methylibium petroleiphilum, Streptococcus salivarius, Shewanella baltica, Clostridium thermocellum, Acinetobacter baumannii, Actinobacillus pleuropneumoniae, Burkholderia pseudomallei, Rhodobacter sphaeroides, Shewanella loihica, Herminiimonas arsenicoxydans, thermodenitrificans, Desulfotomaculum reducens, Burkholderia vietnamiensis, Corynebacterium glutamicum, Chlorobium phaeovibrioides, Aeromonas salmonicida, Polynucleobacter necessarius, Yersinia pestis, Stutzerimonas stutzeri, Streptococcus suis, Enterobacter sp. 638, Salinispora tropica, Caldicellulosiruptor saccharolyticus, mendocina, Shewanella putrefaciens, Bradyrhizobium sp. ORS278, Clavibacter michiganensis, Candidatus Vesicomyosocius okutanii, Pelotomaculum thermopropionicum, Bradyrhizobium sp. BTAi1, Dichelobacter nodosus, Vibrio cholerae, Flavobacterium johnsoniae, Dehalococcoides sp. BAV1, Acidiphilium cryptum, Synechococcus sp. WH 7803, Synechococcus sp. RCC307, Clostridium botulinum, Legionella pneumophila, Thermotoga petrophila, Staphylococcus aureus, Haemophilus influenzae, Roseiflexus sp. RS-1, Sphingomonas wittichii, Limosilactobacillus reuteri, Brucella ovis, Pseudomonas putida, Psychrobacter sp. PRwf-1, Flavobacterium psychrophilum, Bacteroides vulgatus, Parabacteroides distasonis, Thermosipho melanesiensis, beijerinckii, Nitratiruptor sp. SB155-2, Sulfurovum sp. NBC37-1, Janthinobacterium sp. Marseille, Klebsiella pneumoniae, Alkaliphilus metalliredigens; source RHEA
Glycine => diphosphate; enzyme: Glycine--tRNA ligase; found in 849 microbes, among them Methanosaeta thermophila, Methanococcus maripaludis, Methanococcus vannielii, Thermococcus gammatolerans, Thermococcus sibiricus, Methanothermobacter thermautotrophicus, Archaeoglobus fulgidus, Pyrococcus horikoshii, Methanocaldococcus jannaschii, Thermococcus kodakarensis, Methanopyrus kandleri, Pyrococcus furiosus, Pyrococcus abyssi, Aeropyrum pernix, Listeria welshimeri, Aeromonas hydrophila, Shewanella sp. ANA-3, Magnetococcus marinus, Syntrophobacter fumaroxidans, Francisella tularensis, Campylobacter fetus, Escherichia coli, Pelobacter carbinolicus, Candidatus Ruthia magnifica, Paracoccus denitrificans, Yersinia enterocolitica, Azoarcus sp. BH72, Neisseria meningitidis, Shewanella sp. W3-18-1, Shewanella amazonensis, Psychromonas ingrahamii, Mycobacterium vanbaalenii, Acidovorax citrulli, Marinobacter nauticus, Desulfovibrio vulgaris, Polaromonas naphthalenivorans, Campylobacter jejuni, Acidovorax sp. JS42, Prochlorococcus marinus, Streptococcus pyogenes, Lactococcus lactis, Methylibium petroleiphilum, Streptococcus salivarius, Shewanella baltica, Clostridium thermocellum, Acinetobacter baumannii, Actinobacillus pleuropneumoniae, Rhodobacter sphaeroides, Shewanella loihica, Herminiimonas arsenicoxydans, thermodenitrificans, Desulfotomaculum reducens, Aeromonas salmonicida, Polynucleobacter necessarius, Yersinia pestis, Stutzerimonas stutzeri, Streptococcus suis, Enterobacter sp. 638, mendocina, Shewanella putrefaciens, Candidatus Vesicomyosocius okutanii, Pelotomaculum thermopropionicum, Bradyrhizobium sp. BTAi1, Dichelobacter nodosus, Vibrio cholerae, Geobacter uraniireducens, Synechococcus sp. WH 7803, Thermotoga petrophila, Staphylococcus aureus, Clostridium kluyveri, Haemophilus influenzae, Sphingomonas wittichii, Limosilactobacillus reuteri, Pseudomonas putida, beijerinckii, Nitratiruptor sp. SB155-2, Sulfurovum sp. NBC37-1, Janthinobacterium sp. Marseille, Klebsiella pneumoniae, Alkaliphilus metalliredigens, Sinorhizobium medicae, Pseudomonas aeruginosa, Actinobacillus succinogenes, Ochrobactrum anthropi, pseudotuberculosis, Campylobacter curvus, Fervidobacterium nodosum, Campylobacter hominis, Cronobacter sakazakii, Vibrio campbellii, amyloliquefaciens, Campylobacter concisus, Citrobacter koseri, Streptococcus gordonii, Arcobacter butzleri, Rickettsia canadensis, Rickettsia massiliae, Bacillus pumilus, Shewanella sediminis, Serratia proteamaculans, Rickettsia akari, Rickettsia rickettsii, Rickettsia bellii, Shewanella pealeana, Dinoroseobacter shibae; source RHEA
Glycine => diphosphate; enzyme: Glycine--tRNA ligase 1, mitochondrial; found in 2 microbes, among them Saccharomyces cerevisiae; source RHEA
Adenosine triphosphate => Hydrogen Ion; enzyme: Histidine--tRNA ligase; found in 683 microbes, among them Pyrobaculum islandicum, labreanum, marisnigri, Pyrobaculum calidifontis, Methanococcus maripaludis, Pyrobaculum arsenaticum, Metallosphaera sedula, Methanococcus vannielii, Methanococcus aeolicus, Methanoregula boonei, Halobacterium salinarum, Candidatus Korarchaeum cryptofilum, Thermoproteus neutrophilus, Methanosphaerula palustris, Halorubrum lacusprofundi, Sulfolobus islandicus, Methanothermobacter thermautotrophicus, Archaeoglobus fulgidus, Pyrococcus horikoshii, Saccharolobus shibatae, Nanoarchaeum equitans, Haloquadratum walsbyi, Methanospirillum hungatei, Natronomonas pharaonis, Sulfolobus acidocaldarius, Methanocaldococcus jannaschii, Thermococcus kodakarensis, Haloarcula marismortui, Picrophilus torridus, Methanosarcina mazei, Methanosarcina acetivorans, Methanopyrus kandleri, Pyrococcus furiosus, Pyrobaculum aerophilum, Sulfolobus tokodaii, Thermoplasma volcanium, Sulfolobus solfataricus, Thermoplasma acidophilum, Pyrococcus abyssi, Aeropyrum pernix, Burkholderia cenocepacia, Aeromonas hydrophila, Shewanella sp. ANA-3, Gramella forsetii, Mycobacterium ulcerans, Clostridium novyi, Francisella tularensis, Campylobacter fetus, Escherichia coli, Pelobacter carbinolicus, Candidatus Ruthia magnifica, Paracoccus denitrificans, Chlorobium phaeobacteroides, Yersinia enterocolitica, Azoarcus sp. BH72, Mycobacterium bovis, Neisseria meningitidis, Shewanella sp. W3-18-1, Shewanella amazonensis, Mycobacterium vanbaalenii, bacilliformis, Burkholderia mallei, Desulfovibrio vulgaris, Campylobacter jejuni, Acidovorax sp. JS42, Halorhodospira halophila, Prochlorococcus marinus, Streptococcus pyogenes, Lactococcus lactis, Streptococcus salivarius, Shewanella baltica, Clostridium thermocellum, Acinetobacter baumannii, Burkholderia pseudomallei, Shewanella loihica, Saccharopolyspora erythraea, thermodenitrificans, Desulfotomaculum reducens, Burkholderia vietnamiensis, Chlorobium phaeovibrioides, Aeromonas salmonicida, Yersinia pestis, Stutzerimonas stutzeri, Streptococcus suis, Enterobacter sp. 638, Caldicellulosiruptor saccharolyticus, mendocina, Shewanella putrefaciens, Orientia tsutsugamushi, Candidatus Vesicomyosocius okutanii, Pelotomaculum thermopropionicum, Vibrio cholerae, Flavobacterium johnsoniae, Dehalococcoides sp. BAV1, Acidiphilium cryptum, Synechococcus sp. WH 7803, Synechococcus sp. RCC307, Clostridium botulinum, Thermotoga petrophila, Staphylococcus aureus, Clostridium kluyveri, Mycobacterium tuberculosis, Haemophilus influenzae, Brucella ovis, Pseudomonas putida, Psychrobacter sp. PRwf-1, Bacteroides vulgatus, Parabacteroides distasonis, Thermosipho melanesiensis, Nitratiruptor sp. SB155-2, Sulfurovum sp. NBC37-1, Pseudomonas aeruginosa, Actinobacillus succinogenes, Marinomonas sp. MWYL1, pseudotuberculosis, Bacillus cytotoxicus, Fervidobacterium nodosum, Campylobacter hominis, Vibrio campbellii, amyloliquefaciens, Campylobacter concisus, Streptococcus gordonii, Rickettsia canadensis, Thermotoga lettingae, Shewanella sediminis, Serratia proteamaculans, Rickettsia akari, Rickettsia bellii, Shewanella pealeana, Dinoroseobacter shibae, Alkaliphilus oremlandii, Lactobacillus helveticus, Desulfococcus oleovorans, Burkholderia multivorans, Sorangium cellulosum, Gluconacetobacter diazotrophicus, burnetii, Lachnoclostridium phytofermentans, Brucella canis, Salmonella enterica; source RHEA
L-Tyrosine => Hydrogen Ion; enzyme: Probable tubulin--tyrosine ligase PBY1; found in 2 microbes, among them Saccharomyces cerevisiae, Schizosaccharomyces pombe; source RHEA
Adenosine triphosphate => diphosphate; enzyme: Cysteine--tRNA ligase; found in 720 microbes, among them Pyrobaculum islandicum, Thermofilum pendens, Staphylothermus marinus, Pyrobaculum calidifontis, Pyrobaculum arsenaticum, Metallosphaera sedula, Methanococcus vannielii, Methanococcus aeolicus, Methanococcus maripaludis, Ignicoccus hospitalis, Thermoproteus neutrophilus, Thermococcus onnurineus, Thermococcus gammatolerans, Archaeoglobus fulgidus, Pyrococcus horikoshii, Methanosarcina barkeri, Sulfolobus acidocaldarius, Thermococcus kodakarensis, Haloarcula marismortui, Nanoarchaeum equitans, Methanosarcina mazei, Methanosarcina acetivorans, Pyrococcus furiosus, Pyrobaculum aerophilum, Sulfolobus tokodaii, Thermoplasma volcanium, Sulfolobus solfataricus, Thermoplasma acidophilum, Halobacterium salinarum, Pyrococcus abyssi, Aeropyrum pernix, Listeria welshimeri, Arthrobacter sp. FB24, Burkholderia cenocepacia, Shewanella sp. ANA-3, Magnetococcus marinus, Syntrophobacter fumaroxidans, Acidothermus cellulolyticus, Gramella forsetii, Mycobacterium ulcerans, Clostridium novyi, Francisella tularensis, Mycobacterium avium, Mycobacterium smegmatis, Bacillus thuringiensis, Campylobacter fetus, Escherichia coli, Pelobacter carbinolicus, Paracoccus denitrificans, Yersinia enterocolitica, Mycobacterium bovis, Borrelia turicatae, Arthrobacter aurescens, Shewanella sp. W3-18-1, Shewanella amazonensis, Nocardioides sp. JS614, Mycobacterium vanbaalenii, Acidovorax citrulli, Marinobacter nauticus, Mycobacterium sp. KMS, bacilliformis, Burkholderia mallei, Desulfovibrio vulgaris, Polaromonas naphthalenivorans, Campylobacter jejuni, Acidovorax sp. JS42, Verminephrobacter eiseniae, Halorhodospira halophila, Prochlorococcus marinus, Lactococcus lactis, Methylibium petroleiphilum, Shewanella baltica, Clostridium thermocellum, Acinetobacter baumannii, Actinobacillus pleuropneumoniae, Burkholderia pseudomallei, Rhodobacter sphaeroides, Mycobacterium sp. JLS, Shewanella loihica, Saccharopolyspora erythraea, Herminiimonas arsenicoxydans, thermodenitrificans, Desulfotomaculum reducens, Burkholderia vietnamiensis, Corynebacterium glutamicum, Polynucleobacter necessarius, Mycobacterium gilvum, Yersinia pestis, Stutzerimonas stutzeri, Enterobacter sp. 638, Caldicellulosiruptor saccharolyticus, mendocina, Shewanella putrefaciens, Orientia tsutsugamushi, Clavibacter michiganensis, Pelotomaculum thermopropionicum, Bradyrhizobium sp. BTAi1, Dichelobacter nodosus, Vibrio cholerae, Flavobacterium johnsoniae, Dehalococcoides sp. BAV1, Acidiphilium cryptum, Geobacter uraniireducens, Synechococcus sp. WH 7803, Clostridium botulinum, Legionella pneumophila, Thermotoga petrophila, Staphylococcus aureus, Clostridium kluyveri, Mycobacterium tuberculosis, Haemophilus influenzae, Limosilactobacillus reuteri, Brucella ovis, Pseudomonas putida, Psychrobacter sp. PRwf-1, Flavobacterium psychrophilum, Bacteroides vulgatus, Parabacteroides distasonis, Thermosipho melanesiensis, beijerinckii, Nitratiruptor sp. SB155-2, Sulfurovum sp. NBC37-1, Janthinobacterium sp. Marseille, Klebsiella pneumoniae, Alkaliphilus metalliredigens, Sinorhizobium medicae, Pseudomonas aeruginosa, Actinobacillus succinogenes, Marinomonas sp. MWYL1, Kineococcus radiotolerans, Ochrobactrum anthropi, pseudotuberculosis, Bacillus cytotoxicus, Campylobacter curvus, Anaeromyxobacter sp. Fw109-5, Fervidobacterium nodosum, Parvibaculum lavamentivorans, Campylobacter hominis, Xanthobacter autotrophicus, Cronobacter sakazakii, amyloliquefaciens, Campylobacter concisus, Arcobacter butzleri, Rickettsia canadensis, Rickettsia massiliae, Thermotoga lettingae, Bacillus pumilus, Shewanella sediminis, Serratia proteamaculans, Rickettsia akari, Rickettsia rickettsii, Rickettsia bellii; source RHEA
Adenosine triphosphate => diphosphate; enzyme: Cysteine--tRNA ligase; found in 1 microbe, among them Saccharomyces cerevisiae; source RHEA
L-Aspartic acid => diphosphate; enzyme: Aspartate--tRNA(Asp/Asn) ligase; found in 437 microbes, among them labreanum, marisnigri, Methanococcus maripaludis, Methanococcus vannielii, Methanococcus aeolicus, Halobacterium salinarum, Haloferax volcanii, Methanothermobacter thermautotrophicus, Archaeoglobus fulgidus, Methanococcoides burtonii, Haloquadratum walsbyi, Methanospirillum hungatei, Methanosphaera stadtmanae, Natronomonas pharaonis, Methanosarcina barkeri, Methanocaldococcus jannaschii, Haloarcula marismortui, Methanosarcina mazei, Methanosarcina acetivorans, Methanopyrus kandleri, Sulfolobus tokodaii, Sulfolobus solfataricus, Aeropyrum pernix, Arthrobacter sp. FB24, Burkholderia cenocepacia, Magnetococcus marinus, Acidothermus cellulolyticus, Mycobacterium avium, Mycobacterium smegmatis, Bacillus thuringiensis, Campylobacter fetus, Candidatus Ruthia magnifica, Paracoccus denitrificans, Chlorobium phaeobacteroides, Azoarcus sp. BH72, Neisseria meningitidis, Borrelia turicatae, Nocardioides sp. JS614, Psychromonas ingrahamii, Acidovorax citrulli, Marinobacter nauticus, Mycobacterium sp. KMS, bacilliformis, Burkholderia mallei, Campylobacter jejuni, Acidovorax sp. JS42, Verminephrobacter eiseniae, Prochlorococcus marinus, Methylibium petroleiphilum, Acinetobacter baumannii, Burkholderia pseudomallei, Rhodobacter sphaeroides, Mycobacterium sp. JLS, Saccharopolyspora erythraea, Herminiimonas arsenicoxydans, Francisella tularensis, Desulfotomaculum reducens, Burkholderia vietnamiensis, Corynebacterium glutamicum, Chlorobium phaeovibrioides, Mycobacterium gilvum, Salinispora tropica, mendocina, Bradyrhizobium sp. ORS278, Orientia tsutsugamushi, Pelotomaculum thermopropionicum, Bradyrhizobium sp. BTAi1, Dehalococcoides sp. BAV1, Acidiphilium cryptum, Geobacter uraniireducens, Synechococcus sp. WH 7803, Synechococcus sp. RCC307, Legionella pneumophila, Roseiflexus sp. RS-1, Brucella ovis, Pseudomonas putida, Psychrobacter sp. PRwf-1, Sulfurovum sp. NBC37-1, Sinorhizobium medicae, Marinomonas sp. MWYL1, Kineococcus radiotolerans, Ochrobactrum anthropi, Bacillus cytotoxicus, Parvibaculum lavamentivorans, Campylobacter hominis, Xanthobacter autotrophicus, Roseiflexus castenholzii, amyloliquefaciens, Campylobacter concisus, Arcobacter butzleri, Rickettsia canadensis, Rickettsia akari, Rickettsia bellii, Azorhizobium caulinodans, Dinoroseobacter shibae, Salinispora arenicola, Desulfococcus oleovorans, Burkholderia multivorans, Herpetosiphon aurantiacus, Delftia acidovorans, Bordetella petrii, Bartonella tribocorum, burnetii, Lachnoclostridium phytofermentans, Brucella canis, Bacillus weihenstephanensis, Chloroflexus aurantiacus, Chlamydia trachomatis, Acaryochloris marina, Brucella suis, Microcystis aeruginosa, Thermoanaerobacter sp. X514, Thermoanaerobacter pseudethanolicus, Caulobacter sp. K31, Heliobacterium modesticaldum, Francisella philomiragia, Methylobacterium sp. 4-46, Candidatus Endomicrobium trichonymphae, Thermotoga sp. RQ2, Mycobacterium abscessus, Corynebacterium urealyticum, Cyanothece sp. ATCC 51142, Synechococcus sp. PCC 7002, Leptothrix cholodnii, Burkholderia ambifaria, Methylobacterium populi, Opitutus terrae, Natranaerobius thermophilus, Cupriavidus taiwanensis, Beijerinckia indica, Nostoc punctiforme, Burkholderia phymatum, Elusimicrobium minutum, Borrelia hermsii, Treponema pallidum, Brucella abortus, Burkholderia phytofirmans, Helicobacter pylori, Sulfurihydrogenibium sp. YO3AOP1, Wolbachia endosymbiont of Culex quinquefasciatus, Bifidobacterium longum, Methylacidiphilum infernorum, Chlorobium limicola, Cellvibrio japonicus, Rhodopseudomonas palustris, Chlorobaculum parvum, Phenylobacterium zucineum, Neisseria gonorrhoeae, Prosthecochloris aestuarii, Pelodictyon phaeoclathratiforme, Hydrogenobaculum sp. Y04AAS1; source RHEA
L-pyrrolysine => diphosphate; enzyme: Pyrrolysine--tRNA ligase; found in 6 microbes; source RHEA
L-Phenylalanine => Hydrogen Ion; enzyme: Phenylalanine--tRNA ligase beta subunit; found in 978 microbes, among them Methanosaeta thermophila, Thermofilum pendens, labreanum, marisnigri, Pyrobaculum calidifontis, Methanococcus maripaludis, Pyrobaculum arsenaticum, Metallosphaera sedula, Methanococcus vannielii, Methanococcus aeolicus, Methanoregula boonei, Halobacterium salinarum, Candidatus Korarchaeum cryptofilum, Thermococcus onnurineus, Methanosphaerula palustris, Halorubrum lacusprofundi, Sulfolobus islandicus, Thermococcus gammatolerans, Thermococcus sibiricus, Methanothermobacter thermautotrophicus, Archaeoglobus fulgidus, Pyrococcus horikoshii, Thermoplasma acidophilum, Sulfolobus solfataricus, Methanocella arvoryzae, Methanococcoides burtonii, Methanospirillum hungatei, Methanosphaera stadtmanae, Natronomonas pharaonis, Methanosarcina barkeri, Sulfolobus acidocaldarius, Methanocaldococcus jannaschii, Haloarcula marismortui, Thermococcus kodakarensis, Methanosarcina mazei, Methanosarcina acetivorans, Methanopyrus kandleri, Pyrococcus furiosus, Pyrobaculum aerophilum, Sulfolobus tokodaii, Thermoplasma volcanium, Pyrococcus abyssi, Aeropyrum pernix, Listeria welshimeri, Aeromonas hydrophila, Magnetococcus marinus, Syntrophobacter fumaroxidans, Gramella forsetii, Clostridium novyi, Francisella tularensis, Mycobacterium avium, Bifidobacterium adolescentis, Pelobacter carbinolicus, Candidatus Ruthia magnifica, Paracoccus denitrificans, Chlorobium phaeobacteroides, Yersinia enterocolitica, Azoarcus sp. BH72, Mycobacterium bovis, Borrelia turicatae, Shewanella sp. W3-18-1, Shewanella amazonensis, Mycobacterium vanbaalenii, Acidovorax citrulli, Marinobacter nauticus, bacilliformis, Desulfovibrio vulgaris, Campylobacter jejuni, Acidovorax sp. JS42, Verminephrobacter eiseniae, Lactococcus lactis, Methylibium petroleiphilum, Clostridium thermocellum, Burkholderia mallei, Actinobacillus pleuropneumoniae, Burkholderia pseudomallei, Rhodobacter sphaeroides, Herminiimonas arsenicoxydans, thermodenitrificans, Desulfotomaculum reducens, Burkholderia vietnamiensis, Chlorobium phaeovibrioides, Aeromonas salmonicida, Mycobacterium gilvum, Yersinia pestis, Enterobacter sp. 638, Caldicellulosiruptor saccharolyticus, mendocina, Shewanella putrefaciens, Bradyrhizobium sp. ORS278, Pelotomaculum thermopropionicum, Bradyrhizobium sp. BTAi1, Vibrio cholerae, Flavobacterium johnsoniae, Dehalococcoides sp. BAV1, Geobacter uraniireducens, Clostridium botulinum, Legionella pneumophila, Thermotoga petrophila, Staphylococcus aureus, Clostridium kluyveri, Mycobacterium tuberculosis, Haemophilus influenzae, Roseiflexus sp. RS-1, Sphingomonas wittichii, Limosilactobacillus reuteri, Brucella ovis, Pseudomonas putida, Flavobacterium psychrophilum, Bacteroides vulgatus, Parabacteroides distasonis, beijerinckii, Sulfurovum sp. NBC37-1, Janthinobacterium sp. Marseille, Klebsiella pneumoniae, Alkaliphilus metalliredigens, Sinorhizobium medicae, Pseudomonas aeruginosa, Actinobacillus succinogenes, Marinomonas sp. MWYL1, Shewanella baltica, Ochrobactrum anthropi, pseudotuberculosis, Bacillus cytotoxicus, Fervidobacterium nodosum, Cronobacter sakazakii, Vibrio campbellii, Roseiflexus castenholzii; source RHEA
L-Aspartic acid => diphosphate; enzyme: Aspartate--tRNA(Asp) ligase; found in 294 microbes, among them Pyrococcus horikoshii, Thermococcus kodakarensis, Picrophilus torridus, Pyrococcus furiosus, Pyrobaculum aerophilum, Thermoplasma volcanium, Thermoplasma acidophilum, Pyrococcus abyssi, Listeria welshimeri, Shewanella sp. ANA-3, Clostridium novyi, Escherichia coli, Yersinia enterocolitica, Shewanella sp. W3-18-1, Shewanella amazonensis, Streptococcus pyogenes, Lactococcus lactis, Shewanella baltica, Actinobacillus pleuropneumoniae, Shewanella loihica, Aeromonas salmonicida, Yersinia pestis, Streptococcus suis, Enterobacter sp. 638, Shewanella putrefaciens, Vibrio cholerae, Flavobacterium johnsoniae, Clostridium botulinum, Staphylococcus aureus, Clostridium kluyveri, Haemophilus influenzae, Limosilactobacillus reuteri, Flavobacterium psychrophilum, Bacteroides vulgatus, Parabacteroides distasonis, Thermosipho melanesiensis, beijerinckii, Klebsiella pneumoniae, Actinobacillus succinogenes, pseudotuberculosis, Fervidobacterium nodosum, Cronobacter sakazakii, Vibrio campbellii, Citrobacter koseri, Thermotoga lettingae, Shewanella sediminis, Serratia proteamaculans, Shewanella pealeana, Salmonella enterica, Xanthomonas campestris, Leptospira biflexa, Shewanella halifaxensis, Xylella fastidiosa, Haemophilus somnus, Lysinibacillus sphaericus, Streptococcus pneumoniae, Shewanella woodyi, Leuconostoc citreum, Streptomyces griseus, Exiguobacterium sibiricum, Stenotrophomonas maltophilia, Limosilactobacillus fermentum, Porphyromonas gingivalis, Xanthomonas oryzae, Shigella boydii, tasmaniensis, Candidatus Amoebophilus asiaticus, Lactobacillus casei, Proteus mirabilis, Streptococcus equi, Vibrio fischeri, Aliivibrio salmonicida, Candidatus Azobacteroides pseudotrichonymphae, Thermosipho africanus, Escherichia fergusonii, Vibrio splendidus, Shewanella piezotolerans, Buchnera aphidicola, Listeria monocytogenes, Haemophilus parasuis, Clostridium cellulolyticum, Staphylococcus carnosus, Streptococcus uberis, Macrococcus caseolyticus, Deinococcus deserti, Candidatus Hamiltonella defensa, Exiguobacterium sp. AT1b, Tolumonas auensis, Eubacterium rectale, Edwardsiella ictaluri, Pectobacterium carotovorum, Thermus thermophilus, Mycoplasma genitalium, Pasteurella multocida; source RHEA
L-Glutamine => diphosphate; enzyme: Glutamine--tRNA ligase; found in 145 microbes, among them Escherichia coli, Yersinia enterocolitica, Psychromonas ingrahamii, Polynucleobacter necessarius, Yersinia pestis, Stutzerimonas stutzeri, Enterobacter sp. 638, mendocina, Vibrio cholerae, Clostridium kluyveri, Klebsiella pneumoniae, Actinobacillus succinogenes, pseudotuberculosis, Cronobacter sakazakii, Vibrio campbellii, Citrobacter koseri, Serratia proteamaculans, Salmonella enterica, Xylella fastidiosa, Shigella boydii, Ralstonia pickettii, tasmaniensis, Cupriavidus taiwanensis, Proteus mirabilis, Alteromonas mediterranea, Vibrio fischeri, Aliivibrio salmonicida, Escherichia fergusonii, Pseudomonas aeruginosa, Vibrio splendidus, Buchnera aphidicola, Azotobacter vinelandii, Candidatus Hamiltonella defensa, Tolumonas auensis, Edwardsiella ictaluri, Pectobacterium carotovorum, Haemophilus influenzae, Deinococcus radiodurans, Neisseria meningitidis, Pasteurella multocida, Ralstonia eutropha, Clostridium perfringens, Shigella flexneri, Pseudoalteromonas atlantica, Clostridioides difficile, Cupriavidus metallidurans, Nitrobacter hamburgensis, avium, Sodalis glossinidius, Xanthomonas oryzae, Shigella dysenteriae, Xanthomonas campestris, Pseudoalteromonas haloplanktis, Nitrobacter winogradskyi, Shigella sonnei, psychrerythraea, Neisseria gonorrhoeae, Idiomarina loihiensis, Pectobacterium atrosepticum, Photobacterium profundum, Vibrio vulnificus, Photorhabdus luminescens, Chromobacterium violaceum, Rhodopirellula baltica, Haemophilus ducreyi, Bordetella pertussis, Bordetella parapertussis, Bordetella bronchiseptica, Nitrosomonas europaea, Vibrio parahaemolyticus, Pseudomonas syringae, Pseudomonas putida, Bradyrhizobium japonicum, Shewanella oneidensis, Xanthomonas citri, Ralstonia solanacearum, Enterocytozoon bieneusi, Nosema ceranae, Trichoderma virens, Saccharomyces cerevisiae, Encephalitozoon cuniculi, Schizosaccharomyces pombe; source RHEA